Pathway figure: H2O2 Induces Major Phosphorylation Changes in Critical Regulators of Signal Transduction, Gene Expression, Metabolism and Developmental Networks in Aspergillus nidulans
Paper: H2O2 Induces Major Phosphorylation Changes in Critical Regulators of Signal Transduction, Gene Expression, Metabolism and Developmental Networks in Aspergillus nidulans. Ulises Carrasco-Navarro, et al. J Fungi (Basel). 2021 Aug;7(8):624. PMC8399174, F1
Automatic matches of the figure's words to Homo sapiens gene names (unchecked): PHKB, NAPA, CDC42, RHOA, LRG1

Caption: H2O2 induces the activation of stress (SakA/MpkC), pheromone (MpkB), and cell wall integrity (MpkA) MAPK signaling pathways. H2O2 induced the phosphorylation of nearly all components of the stress SakA/MpkC MAPK pathway (indicated in magenta). Histidine kinases PhkA, PhkB, and FphA, phosphotransfer protein YpdA, and response regulators SskA and SrrA are components of a stress sensing phosphorelay system. SskA transmits stress signals to the MAPK module composed by MAPKKK SskB, MAPKK PbsB and MAPKs SakA, and MpkC. H2O2 induced SakA activation through phosphorylation of its TGY activation loop. SakA, MpkC, kinase SrkA, and phosphatase PtpA show physical interaction. Very likely, SrkA and transcription factor AtfA are SakA (and possibly MpkC) substrates. Phosphatase NimT, mRNA-binding protein FabM, and Histone H2B are proposed as SrkA substrates, based on previous physical interaction results. Transcription factors SrrA and NapA, directly involved in the antioxidant response, presented H2O2-specific phosphorylation. H2O2 also affected the phosphorylation of multiple components of the pheromone MpkB (indicated in green) and cell wall integrity MpkA (indicated in gray) pathways and the corresponding MAPKs were activated by H2O2. The pheromone pathway, composed by kinases SteC, MkkB, and MpkB, and by SteD adaptor and HamE scaffold proteins, forms a cytoplasmic pentameric complex. The phosphatase and kinase STRIPAK complex regulates MpkB and MpkC phosphorylation, development, and secondary metabolism. Activated MpkB is translocated to the nucleus, where it could phosphorylate VeA and interact with transcription factor SteA. VeA, VelB, and LaeA methyltransferase form a complex. In the MpkA pathway, mechanosensor WscA transduces the stress signal to GTPase RhoA, which activates protein kinase C PkcA, triggering the MAPK cascade composed by BckA, MkkA, and MpkA. As a critical regulator of cell physiology, RhoA is regulated by GEF Rom2 (AN4719) and GAPs Lrg1 (AN7576), Bem3 (AN5787), and Bag7 (AN11994). Rom2 binds to PI(4,5)P2, generated by Mss4 (AN2766), to activate RhoA. PkcA is also activated by the kinase PkhA. Once activated, MpkA phosphorylates transcription factor RlmA, required for the expression of cell wall biosynthesis genes. The Cdc42 Rho GTPase ModA module (indicated in purple) regulates effector proteins that control the cytoskeleton, membrane-trafficking, and polar growth, and is linked to MAPK regulation. Scaffold protein BemA (AN7030) is critical to localize GEF protein Cdc24 (AN5592), the source of active Cdc42. Bud3 is another ModA GEF and Cla4 (AN8836) and Ste20 (AN2067) PAK kinases are ModA effectors. Membrane proteins Sho1 and MsbA, which were dephosphorylated in H2O2, could also mediate protein interactions linked to the activation of all three MAPK pathways. H2O2 affected the phosphorylation of Cdc24, BemA, GAPS Bem2 (AN3746) and Bem3 (AN5787), GEF Bud3, and kinase Cla4. Protein names correspond to S. cerevisiae, except when A. nidulans protein has been described. Proteins in white background were not detected to be phosphorylated. Yellow P circles indicate phosphosites not affected by H2O2. Blue phosphosites were dephosphorylated in H2O2 and red phosphosites correspond to H2O2-specific phosphosites. Plasma membrane, cytoplasm, and nuclear compartments are indicated. Continuous arrowhead lines indicate positive interaction, T-lines indicate negative interaction, continuous lines indicate interaction, and dotted arrows indicate protein translocation. Relevant references are indicated in the corresponding sections. Created with BioRender.com (accessed on 3 March 2021).
